One subsystem of iAPECO1_1312, a genome-scale metabolic model of Escherichia coli APEC O1: 15 reactions and 10 genes.

reaction | equation | compartment | EC | gene rule | PMID
Murein polymerizing transglycosylase | 2 Undecaprenyl-diphospho-N-acetylmuramoyl-(N-acetylglucosamine)-L-ala-D-glu-meso-2,6-diaminopimeloyl-D-ala-D-ala [cytosol] -> 2 H+ [cytosol] + Two linked disacharide pentapeptide murein units (uncrosslinked, middle of chain) [periplasm] + 2 Undecaprenyl diphosphate [cytosol] | several | - | (APECO1_RS19435 and APECO1_RS05395) or (APECO1_RS00805 and APECO1_RS05395) or (APECO1_RS05395 and APECO1_RS14295) | -
Murein L,D-carboxypeptidase (murein5p5p) (periplasm) | H2O + Two linked disacharide pentapeptide murein units (uncrosslinked, middle of chain) -> D-Alanyl-D-alanine + Two linked disacharide pentapeptide and tripeptide murein units (uncrosslinked, middle of chain) | periplasm | 3.4.17.13 | - | -
Murein D,D-carboxypeptidase (murein5p3p) (periplasm) | H2O + Two linked disacharide pentapeptide and tripeptide murein units (uncrosslinked, middle of chain) -> D-Alanine + Two linked disacharide tetrapeptide and tripeptide murein units (uncrosslinked, middle of chain) | periplasm | 3.4.16.4 | APECO1_RS03070 or APECO1_RS18360 or APECO1_RS04075 or APECO1_RS11185 | -
Murein L,D-carboxypeptidase (murein4p3p) (periplasm) | H2O + Two linked disacharide tetrapeptide and tripeptide murein units (uncrosslinked, middle of chain) -> D-Alanine + Two linked disacharide tripeptide murein units (uncrosslinked, middle of chain) | periplasm | 3.4.17.13 | - | -
Murein crosslinking transpeptidase 1A:(A2pm->D-ala) (periplasm) | Two linked disacharide pentapeptide murein units (uncrosslinked, middle of chain) -> D-Alanine + Two disacharide linked murein units, pentapeptide crosslinked tetrapeptide (A2pm->D-ala) (middle of chain) | periplasm | - | APECO1_RS00460 or APECO1_RS03085 or APECO1_RS00805 or APECO1_RS19435 | -
Murein L,D-carboxypeptidase (murein5px4p) (periplasm) | H2O + Two disacharide linked murein units, pentapeptide crosslinked tetrapeptide (A2pm->D-ala) (middle of chain) -> D-Alanyl-D-alanine + Two disacharide linked murein units, tripeptide crosslinked tetrapeptide (A2pm->D-ala) (middle of chain) | periplasm | 3.4.17.13 | - | -
Murein D,D-carboxypeptidase (murein5px4p) (periplasm) | H2O + Two disacharide linked murein units, pentapeptide crosslinked tetrapeptide (A2pm->D-ala) (middle of chain) -> D-Alanine + Two disacharide linked murein units, tetrapeptide corsslinked tetrapeptide (A2pm->D-ala) (middle of chain) | periplasm | 3.4.16.4 | APECO1_RS03070 or APECO1_RS18360 or APECO1_RS04075 or APECO1_RS11185 | -
Murein crosslinking transpeptidase 1B:(A2pm->A2pm) (periplasm) | Two linked disacharide pentapeptide murein units (uncrosslinked, middle of chain) -> D-Alanyl-D-alanine + Two disacharide linked murein units, pentapeptide corsslinked tripeptide (A2pm->A2pm) (middle of chain) | periplasm | - | APECO1_RS00805 or APECO1_RS19435 | -
Murein L,D-carboxypeptidase (murein5px3p) (periplasm) | H2O + Two disacharide linked murein units, pentapeptide corsslinked tripeptide (A2pm->A2pm) (middle of chain) -> D-Alanyl-D-alanine + Two disacharide linked murein units, tripeptide crosslinked tripeptide (A2pm->A2pm) (middle of chain) | periplasm | 3.4.17.13 | - | -
Murein D,D-carboxypeptidase (murein5p5p) (periplasm) | H2O + Two linked disacharide pentapeptide murein units (uncrosslinked, middle of chain) -> D-Alanine + Two linked disacharide pentapeptide and tetrapeptide murein units (uncrosslinked, middle of chain) | periplasm | 3.4.16.4 | APECO1_RS03070 or APECO1_RS18360 or APECO1_RS04075 or APECO1_RS11185 | -
Murein D,D-carboxypeptidase (murein5p4p) (periplasm) | H2O + Two linked disacharide pentapeptide and tetrapeptide murein units (uncrosslinked, middle of chain) -> D-Alanine + Two linked disacharide tetrapeptide murein units (uncrosslinked, middle of chain) | periplasm | 3.4.16.4 | APECO1_RS03070 or APECO1_RS18360 or APECO1_RS04075 or APECO1_RS11185 | -
Murein L,D-carboxypeptidase (murein4p4p) (periplasm) | H2O + Two linked disacharide tetrapeptide murein units (uncrosslinked, middle of chain) -> D-Alanine + Two linked disacharide tetrapeptide and tripeptide murein units (uncrosslinked, middle of chain) | periplasm | 3.4.17.13 | - | -
Murein polymerizing transglycosylase 2 (three linked units) | Two linked disacharide pentapeptide murein units (uncrosslinked, middle of chain) [periplasm] + Undecaprenyl-diphospho-N-acetylmuramoyl-(N-acetylglucosamine)-L-ala-D-glu-meso-2,6-diaminopimeloyl-D-ala-D-ala [cytosol] -> H+ [cytosol] + Three linked disacharide pentapeptide murein units (uncrosslinked, middle of chain) [periplasm] + Undecaprenyl diphosphate [cytosol] | several | - | (APECO1_RS19435 and APECO1_RS05395) or (APECO1_RS00805 and APECO1_RS05395) or (APECO1_RS05395 and APECO1_RS14295) | -
Murein crosslinking transpeptidase 1A:(A2pm->D-ala) (periplasm) | Three linked disacharide pentapeptide murein units (uncrosslinked, middle of chain) -> 2 D-Alanine + Three disacharide linked murein units (pentapeptide crosslinked tetrapeptide (A2pm->D-ala) tetrapeptide corsslinked tetrapeptide (A2pm->D-ala)) (middle of chain) | periplasm | - | APECO1_RS00460 or APECO1_RS03085 or APECO1_RS19435 or APECO1_RS00805 | -
Murein D,D-carboxypeptidase (murein5px4px4p) (periplasm) | H2O + Three disacharide linked murein units (pentapeptide crosslinked tetrapeptide (A2pm->D-ala) tetrapeptide corsslinked tetrapeptide (A2pm->D-ala)) (middle of chain) -> D-Alanine + Three disacharide linked murein units (tetrapeptide crosslinked tetrapeptide (A2pm->D-ala) & tetrapeptide corsslinked tetrapeptide (A2pm->D-ala)) (middle of chain) | periplasm | 3.4.16.4 | APECO1_RS03070 or APECO1_RS18360 or APECO1_RS04075 or APECO1_RS11185 | -

Subsystem: Murein Biosynthesis